Protein: CYSLTR1 (cysteinyl leukotriene receptor 1)
Species: Homo sapiens
Database: PhosphoSitePlus regulatory sites
Protein type: GPCR, family 1; Membrane protein, integral; Membrane protein, multi-pass; Receptor, GPCR
UniProt: Q9Y271

Modified sites with a known effect (3):
- S313 phosphorylation: LSTFRKHsLSSVTYV | function: receptor desensitization, induced | process: transcription, induced | PMID 22230957
- S315 phosphorylation: TFRKHSLsSVTYVPR | function: receptor desensitization, induced | process: transcription, induced | PMID 22230957
- S316 phosphorylation: FRKHSLSsVTYVPRK | function: receptor desensitization, induced | process: transcription, induced | PMID 22230957
